PRPSAP1
Organism: Homo sapiens
Identifier: Q14558
Protein name: Phosphoribosyl pyrophosphate synthase-associated protein 1

Regulation collected from pathway and interaction resources:
1. E2F4 (Transcription factor E2F4) induces transcription of PRPSAP1 [DoRothEA-A, HTRIdb, PAZAR, ReMap, RegNetwork, TRED, DoRothEA confidence A; PMID 17531812]
2. Binding partners, no direction known: DDX19B [HPRD, SPIKE; PMID 16169070]; PLEKHF2 [HPRD, SPIKE; PMID 16189514]; PRPS1 [HINT, HPRD, HuRI, IntAct, SPIKE; PMID 25910212, 33961781, 9366267, 16189514, 25416956, 31515488, 32296183]; PRPS2 [HINT, HPRD, HuRI, IntAct; PMID 33961781, 9366267, 25416956]; PRPSAP1 [HPRD, HuRI, IntAct; PMID 16189514, 19447967, 32296183]; PRPSAP2 [HINT, HuRI, IntAct; PMID 33961781, 32296183]

Intercellular roles and location: intracellular